Network: Cardiac-type VGCC-RYR signaling
KEGG network element N01639, Homo sapiens
Type: Reference

Definition
Ca2+(extracellular) -- CAV1.2 -> Ca2+(cyto) -> (RYR2+TRDN+JCN+CASQ) -> Ca2+(cyto)

Steps
1) Ca2+(extracellular) (Calcium cation) is converted or moved to Ca2+(cyto) (Calcium cation) by CAV1.2 (CACNA1C+(CACNA2D1, CACNA2D2, CACNA2D3, CACNA2D4)+(CACNB1, CACNB2, CACNB3, CACNB4)+(CACNG1, CACNG2, CACNG3, CACNG4, CACNG5, CACNG6, CACNG7)).
2) Ca2+(cyto) activates (RYR2+TRDN+JCN+CASQ) (RYR2+TRDN+ASPH+(CASQ1, CASQ2)).
3) (RYR2+TRDN+JCN+CASQ) leads to Ca2+(cyto).

Metabolites
  Calcium cation (C00076)

Genes
  CACNA1C; calcium voltage-gated channel subunit alpha1 C (GeneID 775)
  CACNA2D1; calcium voltage-gated channel auxiliary subunit alpha2delta 1 (GeneID 781)
  CACNA2D2; calcium voltage-gated channel auxiliary subunit alpha2delta 2 (GeneID 9254)
  CACNA2D3; calcium voltage-gated channel auxiliary subunit alpha2delta 3 (GeneID 55799)
  CACNA2D4; calcium voltage-gated channel auxiliary subunit alpha2delta 4 (GeneID 93589)
  CACNB1; calcium voltage-gated channel auxiliary subunit beta 1 (GeneID 782)
  CACNB2; calcium voltage-gated channel auxiliary subunit beta 2 (GeneID 783)
  CACNB3; calcium voltage-gated channel auxiliary subunit beta 3 (GeneID 784)
  CACNB4; calcium voltage-gated channel auxiliary subunit beta 4 (GeneID 785)
  CACNG1; calcium voltage-gated channel auxiliary subunit gamma 1 (GeneID 786)
  CACNG2; calcium voltage-gated channel auxiliary subunit gamma 2 (GeneID 10369)
  CACNG3; calcium voltage-gated channel auxiliary subunit gamma 3 (GeneID 10368)
  CACNG4; calcium voltage-gated channel auxiliary subunit gamma 4 (GeneID 27092)
  CACNG5; calcium voltage-gated channel auxiliary subunit gamma 5 (GeneID 27091)
  CACNG6; calcium voltage-gated channel auxiliary subunit gamma 6 (GeneID 59285)
  CACNG7; calcium voltage-gated channel auxiliary subunit gamma 7 (GeneID 59284)
  RYR2; ryanodine receptor 2 (GeneID 6262)
  TRDN; triadin (GeneID 10345)
  ASPH; aspartate beta-hydroxylase (GeneID 444)
  CASQ1; calsequestrin 1 (GeneID 844)
  CASQ2; calsequestrin 2 (GeneID 845)

Network maps
  Calcium signaling (nt06528)

Pathways
  Calcium signaling pathway (hsa04020)

References
  Avila G et al. Ca(2+) Channels Mediate Bidirectional Signaling between Sarcolemma and Sarcoplasmic Reticulum in Muscle Cells. Cells 9:cells9010055 (2019) doi:10.3390/cells9010055
  Berridge MJ. Calcium signalling remodelling and disease. Biochem Soc Trans 40:297-309 (2012) doi:10.1042/BST20110766
  Gehlert S et al. Ca2+-dependent regulations and signaling in skeletal muscle: from electro-mechanical coupling to adaptation. Int J Mol Sci 16:1066-95 (2015) doi:10.3390/ijms16011066
  Maggi L et al. Ion Channel Gene Mutations Causing Skeletal Muscle Disorders: Pathomechanisms and Opportunities for Therapy. Cells 10:cells10061521 (2021) doi:10.3390/cells10061521
